Pathway figure: Immunohistochemical Staining, Laser Capture Microdissection and FASP Assisted Proteomic Analysis of Target Cell Populations within Tissue Samples
Paper: Immunohistochemical Staining, Laser Capture Microdissection and FASP Assisted Proteomic Analysis of Target Cell Populations within Tissue Samples. Jintang He, et al. Electrophoresis. ;34(11):1627-1636. PMC3766629, F6
Automatic matches of the figure's words to Homo sapiens gene names (unchecked): TPM2, VCL, TPM4, HSPG2, C4B, CLU, GLUL, PGK2, PIGR, UGP2, PLEC, RDX, FN1, RAP1A, ATP2A2, MUC5B, CDC42, TRAM2, CALD1, COL1A1, ADCYAP1, LIPC, APOA1, NUP62, CAPNS1
Automatic matches of the figure's words to Mus musculus gene names (unchecked): Tpm2, Vcl, Tpm4, Hspg2, C4b, Clu, Glul, Pgk2, Pigr, Ugp2, Plec, Rdx, Fn1, Rap1a, Atp2a2, Muc5b, Cdc42, Tram2, Cald1, Col1a1, Adcyap1, Lipc, Nup62, Capns1

Caption: A, High-confidence protein-protein interaction network derived from the STRING database. Each node represents a protein, and each edge represents an interaction. B, Biological network generated by Ingenuity Pathway Analysis (IPA). The functions of the network include cell-cell signaling, cell adhesion and cellular movement. Solid arrows represent known direct interactions, and dotted arrows represent indirect interactions. Green represents the differentially expressed proteins identified in this work; White indicates proteins that were not identified in this study but related to the network.
